Target: WDR6
Organism: Homo sapiens
Identifier: Q9NNW5
Protein name: tRNA (34-2'-O)-methyltransferase regulator WDR6

Regulation collected from pathway and interaction resources:
NR1I2 (Nuclear receptor subfamily 1 group I member 2) induces transcription of WDR6 [HTRI, HTRIdb, DoRothEA confidence D; PMID 19129222]
Binding partners, no direction known: CDC42EP4 [HPRD, SPIKE; PMID 16189514]; G2E3 [HPRD, SPIKE; PMID 16189514]; PTPN3 [HuRI, IntAct; PMID 25416956, 32296183]

Intercellular roles and location: intracellular